Coagulation factor VIIIa complex, heavy chain variant 1
Organism: Homo sapiens
Complex Portal accession: CPX-929
Also called: FVIII complex; FVIIIa complex; Coagulation factor 8 complex
Assembly: Heterodimer

Part of the intrinsic blood coagulation pathway (contact activation pathway). When bound to factor IXa (CPX-4945) forms the intrinsic tenase complex that cleaves Arg-|-Ile bonds of factor X (P00742) by limited proteolysis to form active factor Xa (CPX-6215) in the presence of vitamin K, Ca2+ ions, phospholipids and factor VII (P08709). The coagulation pathway is terminated when fibrinogen is cleaved to fibrin which in turn polymerizes to produce a clot. Its zymogen form is activated by limited proteolysis by thrombin (FIIa, P00734) to form active factor VIIIa. Inhibited by Active Protein C (APC, P04070). Mutations in factor VIII gene lead to hemophilia A.

Properties: Factor VIIIa is activated by limited proteolysis that creates at minimum a light chain with a molecular weight of 80,000 kDa and a heavy chain with a molecular weight of 200,000 kDa (CPX-6235). The heavy chain may be further cleaved to either remove the whole B domain (this complex) or leaving some parts of the B domain attached. The light chain is further cleaved between the A1 and A2 domains to fully activate factor VIIIa. The overall structure of factor VIIIa can be described as a triangular heterotrimer of the A domains stacked on two smaller, globular C domains.

Gene Ontology: protein-containing complex (GO:0032991); extracellular space (GO:0005615); blood coagulation, intrinsic pathway (GO:0007597); zymogen activation (GO:0031638); calcium ion binding (GO:0005509); copper ion binding (GO:0005507)

Components:
1. F8 processed chain (Coagulation factor VIII, UniProt P00451-PRO_0000002969), 1 copy
2. F8 processed chain (Coagulation factor VIII, UniProt P00451-PRO_0000002971), 1 copy

Disease: Hemophilia A [MONDO:0010602]: A disorder of blood coagulation characterized by a permanent tendency to hemorrhage. About 50% of patients have severe hemophilia resulting in frequent spontaneous bleeding into joints, muscles and internal organs. Less severe forms are characterized by bleeding after trauma or surgery.
Reactome: R-HSA-158350, R-HSA-5633116, R-HSA-158307
PDB structures: 2r7e, 4bdv, 3cdz, 3j2q, 5k8d
Evidence: physical interaction evidence used in manual assertion (ECO:0000353); intact:EBI-15697368
References: PMID 12524220, PMID 23616213, PMID 28397397, PMID 3082357, PMID 14684146